Reaction catalysed:
- trans-resveratrol + S-adenosyl-L-methionine = 4'-O-methyl-trans-resveratrol + S-adenosyl-L-homocysteine + H(+)
Rhea reactions: trans-resveratrol + S-adenosyl-L-methionine = 4'-O-methyl-trans-resveratrol + S-adenosyl-L-homocysteine + H(+) (RHEA:82187); piceatannol + S-adenosyl-L-methionine = rhapontigenin + S-adenosyl-L-homocysteine + H(+) (RHEA:82191); isorhapontigenin + S-adenosyl-L-methionine = 4'-O-methylisorhapontigenin + S-adenosyl-L-homocysteine + H(+) (RHEA:82215)
Pathways recorded on its proteins:
- Aromatic compound metabolism; phenylpropanoid biosynthesis (1)

Swiss-Prot proteins (1 in 1 organisms):
- Acorus calamus (Sweet flag): OMT1 (A0A5A4PXL6)

This is EC 2.1.1.399, resveratrol 4'-O-methyltransferase.
Class: Transferases (EC 2.-.-.-) > Transferring one-carbon groups (EC 2.1.-.-) > Methyltransferases (EC 2.1.1.-)
Comments:
- The enzyme occurs in the roots and leaves of the plant Acorus calamus (sweet flag).
- In additon to trans-reveratrol it is active toward isorhapontigenin and shows slight activities toward piceatannol, oxyresveratrol, and pinostilbene.
